Degradation of GLI2 by the proteasome

Organism: Homo sapiens
Source: Reactome R-HSA-5610783

The primary role of the GLI2 protein is as an activator of Hh-dependent signaling upon pathway stimulation; in the absence of Hh ligand, a small fraction of GLI2 appears to be processed to a repressor form, but the bulk of the protein is completely degraded by the proteasome (reviewed in Briscoe and Therond, 2013). Both the processing and the degradation of GLI2 is dependent upon sequential phosphorylation of multiple serine residues by PKA, CK1 and GSK3, analagous to the requirement for these kinases in the processing of GLI3 (Pan et al, 2009; Pan et al, 2006; Pan and Wang, 2007). The differential processing of GLI2 and GLI3 depends on the processing determinant domain (PDD) in the C-terminal of the proteins, which directs the partial proteolysis of GLI3 in the absence of Hh signal. Substitution of 2 amino-acids from GLI3 into the GLI2 protein is sufficient to promote efficient processing of GLI2 to the repressor form (Pan and Wang, 2007).
References, PMID: 16611981, 19056373, 17283082, 23719536

Parent pathway: Hedgehog 'off' state

Steps in order:

1. PKA phosphorylates GLI2
Reaction: GLI2:SUFU [ciliary base] + 4 ATP [cytosol] → p4S-GLI2:SUFU [ciliary base] + 4 ADP [cytosol]
Enzyme or catalyst: PKA catalytic subunit [ciliary base], cAMP-dependent protein kinase activity (EC 2.7.11.11)
Despite sharing 44% amino acid identity with GLI3, only a small fraction of GLI2 appears to be processed to a repressor form in the absence of Hh signaling; the bulk of the protein is completely degraded in a phosphorylation- and proteasome-dependent manner (Pan et al, 2007; Pan et al, 2009; Pan and Wang, 2007). Degradation of GLI2 depends on phosphorylation of four consensus PKA sites in the C-terminal region. This phosphorylation primes GLI2 for subsequent phosphorylation by CK1 and GSK3, creating a binding site for betaTrCP and promoting its subsequent ubiquitination and degradation (Pan et al, 2006; Pan and Wang, 2007; Pan et al, 2009).
Where:
  GLI2:SUFU = complex of SUFU, GLI2
  p4S-GLI2:SUFU = complex of SUFU, p4S-GLI2
  p4S-GLI2: with O-phospho-L-serine at 808, O-phospho-L-serine at 824, O-phospho-L-serine at 836, O-phospho-L-serine at 867
  PKA catalytic subunit = any of PRKACA, PRKACB, PRKACG
References, PMID: 16611981, 19056373, 17283082
Follows, from another pathway: The intraflagellar transport A (IFT-A) complex is required for the transit of GLI:SUFU complexes to the ciliary base (in Hedgehog 'off' state); cAMP dissociates PKA, promoting GLI processing (in Hedgehog 'off' state)
Next: step 2

2. CK1 phosphorylates p-GLI2
Reaction: p4S-GLI2:SUFU [ciliary base] + 4 ATP [cytosol] → 4 ADP [cytosol] + p8S-GLI2:SUFU [ciliary base]
Enzyme or catalyst: CSNK1A1 [cytosol], protein serine/threonine kinase activity (EC 2.7.11.-)
Phosphorylation by PKA primes GLI2 for subsequent phosphorylation at adjacent CK sites (Pan et al, 2006; Pan and Wang, 2007).
Where:
  p8S-GLI2:SUFU = complex of SUFU, p8S-GLI2
  p8S-GLI2: with O-phospho-L-serine at 808, O-phospho-L-serine at 824, O-phospho-L-serine at 836, O-phospho-L-serine at 867, O-phospho-L-serine at 811, O-phospho-L-serine at 827, O-phospho-L-serine at 839, O-phospho-L-serine at 870
References, PMID: 16611981, 17283082
Next: step 3

3. GSK3 phosphorylates p-GLI2
Reaction: p8S-GLI2:SUFU [ciliary base] + 3 ATP [cytosol] → 3 ADP [cytosol] + p11S-GLI2:SUFU [ciliary base]
Enzyme or catalyst: GSK3B [cytosol], protein serine/threonine kinase activity (EC 2.7.11.-)
Like GLI3, GLI2 has putative GSK3 sites that contribute to the proteasome-dependent degradation of the protein in the absence of Hh signal. Deletion of the GSK3 phosphorylation sites abrogates the interaction with beta-TrCP, stabilizes GLI2 protein and increases the expression of a GLI-dependent reporter, consistent with a role for GSK3 in promoting GLI2 degradation (Pan et al, 2006).
Where:
  p11S-GLI2:SUFU = complex of p11S-GLI2, SUFU
  p11S-GLI2: with O-phospho-L-serine at 808, O-phospho-L-serine at 824, O-phospho-L-serine at 836, O-phospho-L-serine at 867, O-phospho-L-serine at 811, O-phospho-L-serine at 827, O-phospho-L-serine at 839, O-phospho-L-serine at 870, O-phospho-L-serine at 820, O-phospho-L-serine at 832, O-phospho-L-serine at 863
References, PMID: 16611981
Next: step 4

4. SCF(beta-TrCP) ubiquitinates p-GLI2
Reaction: p11S-GLI2:SUFU [ciliary base] + ubiquitin [cytosol] → ub-p11S-GLI2:SUFU [ciliary base]
Enzyme or catalyst: BTRC:CUL1:RBX1:SKP1 [cytosol], ubiquitin-protein transferase activity (EC 6.3.2.19)
GLI2 interacts directly with beta-TrCP and is polyubiquitinated in a phosphorylation-dependent manner. Binding and ubiquitination by beta-TrCP depends on 2 motifs located in the region of GLI2 phosphorylated by PKA, CK1 and GSK3 (Pan et al, 2006).
Where:
  ubiquitin = any of RPS27A(1-76), UBA52(1-76), UBB(1-76), UBB(77-152), UBB(153-228), UBC(1-76), UBC(77-152), UBC(153-228), UBC(229-304), UBC(305-380), UBC(381-456), UBC(457-532), UBC(533-608), UBC(609-684)
  ub-p11S-GLI2:SUFU = complex of SUFU, ub-p11S-GLI2
  ub-p11S-GLI2: with O-phospho-L-serine at 808, O-phospho-L-serine at 824, O-phospho-L-serine at 836, O-phospho-L-serine at 867, O-phospho-L-serine at 811, O-phospho-L-serine at 827, O-phospho-L-serine at 839, O-phospho-L-serine at 870, O-phospho-L-serine at 820, O-phospho-L-serine at 832, O-phospho-L-serine at 863, ubiquitinylated lysine
  BTRC:CUL1:RBX1:SKP1 = complex of RBX1, BTRC, Skp1, Cul1
References, PMID: 16611981
Next: step 5

5. GLI2 is degraded by the proteasome
Reaction: ub-p11S-GLI2:SUFU [ciliary base] → SUFU [cytosol]
Enzyme or catalyst: 26S proteasome [cytosol], endopeptidase activity
After being ubiquitinated, the bulk of GLI2 is fully degraded by the proteasome; a small fraction of GLI2 may be converted to the repressor form after ubiquitination (Pan et al, 2006; Pan and Wang, 2007).
Where:
  26S proteasome = complex of 20S CP, 19S regulatory particle
  20S CP = complex of 2 20S CP inner ring, 2 20S CP outer ring
  20S CP inner ring = complex of PSMB3, PSMB7, PSMB5, PSMB6, PSMB4, PSMB2, PSMB1
  20S CP outer ring = complex of PSMA6, PSMA3, PSMA7, PSMA1, PSMA5, PSMA2, PSMA4
  19S regulatory particle = complex of 19S RP lid, 19S RP base
  19S RP lid = complex of PSMD8, LP2
  LP2 = complex of 19S RP Lid Module 1, 19S RP LP3
  19S RP Lid Module 1 = complex of PSMD11, RPN8:RPN5:RPN9:RPN11
  RPN8:RPN5:RPN9:RPN11 = complex of PSMD14, PSMD7, PSMD12, PSMD13
  19S RP LP3 = complex of PSMD6, PSMD3, SEM1
  19S RP base = complex of ADRM1, PSMD1, RPT5:RPT4, PSMC2:PSMC1:PSMD2, RPT3:RPT6
  RPT5:RPT4 = complex of PSMC6, PSMC3
  PSMC2:PSMC1:PSMD2 = complex of RPT1:RPT2, PSMD2
  RPT1:RPT2 = complex of PSMC1, PSMC2
  RPT3:RPT6 = complex of PSMC5, PSMC4
References, PMID: 16611981, 17283082

Participating genes (47): ADRM1, BTRC, CSNK1A1, CUL1, GLI2, GSK3B, PRKACA, PRKACB, PRKACG, PSMA1, PSMA2, PSMA3, PSMA4, PSMA5, PSMA6, PSMA7, PSMB1, PSMB2, PSMB3, PSMB4, PSMB5, PSMB6, PSMB7, PSMC1, PSMC2, PSMC3, PSMC4, PSMC5, PSMC6, PSMD1, PSMD11, PSMD12, PSMD13, PSMD14, PSMD2, PSMD3, PSMD6, PSMD7, PSMD8, RBX1, RPS27A, SEM1, SKP1, SUFU, UBA52, UBB, UBC